A KEGG ortholog group

Pathways:
* Secondary bile acid biosynthesis (map00121)

Functional classification:
* Enzymes > 1. Oxidoreductases > 1.1  Acting on the CH-OH group of donors > 1.1.1  With NAD+ or NADP+ as acceptor > 1.1.1.395  this ortholog

Name of this ortholog: 3alpha-hydroxy bile acid-CoA-ester 3-dehydrogenase
KEGG ortholog K15869
Symbol: baiA
EC: 1.1.1.395

Cross-references:
* COG: COG1028

References:
* Ridlon JM et al. Isolation and characterization of a bile acid inducible 7alpha-dehydroxylating operon in Clostridium hylemonae TN271. Anaerobe 16:137-46 (2010) doi:10.1016/j.anaerobe.2009.05.004
